MNXR170964: reaction in the MetaNetX namespace

Reaction: CMP + H(+) + a ganglioside GM1alpha = CMP-N-acetyl-beta-neuraminate + a ganglioside GA1
Mass and charge balanced.

The same reaction in each source database:
- Rhea 57652: a ganglioside GA1 + CMP-N-acetyl-beta-neuraminate = a ganglioside GM1alpha + CMP + H(+)
